Dgat1, diacylglycerol O-acyltransferase 1 (Mus musculus)
========================================================

Lipid-related gene in the LIPID MAPS Proteome Database (LMP001288). Gene ID 13350. UniProt Q54AA6.

Synonyms: ARAT; C75990; D15Ertd23e; Dgat
Map Location: 15 D3 15 35.99 cM
Similarity: Belongs to the membrane-bound acyltransferase family. Sterol o-acyltransferase subfamily.
Subcellular Location: Endoplasmic reticulum membrane ; Multi-pass membrane protein .
GO function: 2-acylglycerol O-acyltransferase activity (IDA); diacylglycerol O-acyltransferase activity (ISO)
GO process: triglyceride biosynthetic process (ISO); very-low-density lipoprotein particle assembly (IEA)
GO component: endoplasmic reticulum membrane (IEA); integral component of membrane (IEA); membrane (IDA)
Domains: Diacylglycerol O-acyltransferase 1; Membrane bound O-acyl transferase, MBOAT; Sterol O-acyltransferase, ACAT/DAG/ARE types